Relations of Homo sapiens HOMER1 in Comparative Toxicogenomics Database, through Pathway Commons
Pathway Commons computed the links between genes from records about chemicals. Many just mean that two genes share a chemical or a treatment in the cited papers.

HOMER1 has its state changed by OGA.
HOMER1 is affected by (-)-epigallocatechin 3-gallate [PMID 22079256]; 17beta-estradiol [PMID 31614463]; 2,3,7,8-tetrachlorodibenzodioxine [PMID 20106945, 21632981, 32109520, 33387578]; Arsenic [PMID 25304211]; CGP 52608 [PMID 28238834]; Delta(9)-tetrahydrocannabinol [PMID 29022873, 29481316, 29691375]; N(alpha)-methyl-L-tryptophan [PMID 31054353]; Selenium [PMID 19244175]; Vitamin E [PMID 19244175]; Zinc deficiency [PMID 18593933]; aflatoxin B1 [PMID 22100608]; all-trans-retinoic acid [PMID 33167477]; aristolochic acid A [PMID 33212167]; benzo[a]pyrene [PMID 19770486, 20064835, 22228805]; benzo[a]pyrene diol epoxide I [PMID 20018196]; chromium(6+) [PMID 30690063]; cisplatin [PMID 27392435]; cyclosporin A [PMID 25562108, 27989131]; enzyme inhibitor [PMID 23301498]; ethyl methanesulfonate [PMID 23649840]; formaldehyde [PMID 23649840]; hydrogen peroxide [PMID 20044591]; ivermectin [PMID 32959892]; methyl methanesulfonate [PMID 23649840]; methylisothiazolinone [PMID 31629900].
HOMER1 is affected by nickel sulfate [PMID 22714537]; niclosamide [PMID 36318118]; paracetamol [PMID 21420995, 29067470, 33387578]; phenobarbital [PMID 19159669, 23091169]; potassium chromate [PMID 22079256, 22714537]; rotenone [PMID 33512557]; silicon dioxide [PMID 23806026]; valproic acid [PMID 29154799].
HOMER1 is in a complex with RORA.